Dstn (MGI:MGI:1929270)
GO-CAM causal activity model. Organism: Mus musculus.

Annotated activities:
- Dstn acts causally upstream of or within positive regulation of actin filament depolymerization [PMID 15548599]
- Dstn acts causally upstream of or within cytokinesis [PMID 15548599]
- Dstn acts causally upstream of or within cell motility [PMID 15548599]
Other statements:
- Dstn (located in cortical actin cytoskeleton) [PMID 15548599]
- Dstn (located in cytoplasm) [PMID 15548599]